hsa-miR-7-2-3p
Organism: Homo sapiens
Identifier: MIMAT0004554

Regulation collected from pathway and interaction resources:
HNF4A (Hepatocyte nuclear factor 4-alpha) induces transcription of hsa-miR-7-2-3p [TransmiR; PMID 24752868]
MYCN (N-myc proto-oncogene protein) induces transcription of hsa-miR-7-2-3p [TransmiR; PMID 27167114]
RELA (Transcription factor p65) represses transcription of hsa-miR-7-2-3p [TransmiR; PMID 26261179]